Mitochondrial fatty acid synthesis pathway
Apis cerana pathway, WikiPathways WP5633
Classified as: citric acid cycle pathway; classic metabolic pathway

Schematic presentation of the sequence of events. The indicated abbreviations follow the nomenclature used for the human enzymes and proteins. ACC, acetyl-CoA carboxylase; MCT, malonyl-CoA transferase; ACP, acyl-carrier protein; KAS, ketoacyl synthase; KAR, ketoacyl reductase; HTD2, hydroxyacyl-thioester reductase type 2; ETR, enoyl-thioester reductase. [J. Kastaniotis et al 2010]

The original pathway (https://www.wikipathways.org/pathways/WP4317) was lifted into Apis cerana.

Interactions (the order is not curated; it follows the arrows of the diagram):
1. Acetyl-CoA [mitochondria] + (ATP, CO₂) -> Malonyl-CoA [mitochondria]
2. Malonyl-CoA [mitochondria] -> Malonyl-ACP [mitochondria] (catalysed by MCAT [mitochondria])
3. Malonyl-ACP [mitochondria] -> 3-Ketoacyl-ACP [mitochondria] + (ATP, CO₂) (catalysed by KAS [mitochondria])
4. 3-Ketoacyl-ACP [mitochondria] + (H, NADPH) -> 3-Hydroxyacyl-ACP [mitochondria] + NADP [mitochondria] (catalysed by HSD17B12)
5. 3-Hydroxyacyl-ACP [mitochondria] -> Trans-2-enoyl-ACP [mitochondria] + water [mitochondria] (catalysed by HTD2 [mitochondria])
6. Trans-2-enoyl-ACP [mitochondria] + (H, NADPH) -> Acyl-ACP [mitochondria] + NADP [mitochondria] (catalysed by MECR [mitochondria])
7. Acyl-ACP [mitochondria] -> Acetyl/Acyl-ACP [mitochondria] (dashed line)
8. Acyl-ACP [mitochondria] -> Medium/Long-chain fatty acids [mitochondria]
9. Acyl-ACP [mitochondria] -> Octanoyl-ACP [mitochondria]
10. Acetyl/Acyl-ACP [mitochondria] -> 3-Ketoacyl-ACP [mitochondria] (catalysed by KAS [mitochondria])

Also drawn, without a connecting line: ACACA

Metabolites: H, Malonyl-CoA, 3-Ketoacyl-ACP, Malonyl-ACP, Octanoyl-ACP, Acetyl-CoA, ATP, CO₂, 3-Hydroxyacyl-ACP, Trans-2-enoyl-ACP, Acyl-ACP, Medium/Long-chain fatty acids, Acetyl/Acyl-ACP, NADP, NADPH, water

Diagram labels: Mitochondrion
Notes on components:
- Acetyl-CoA: The ChEBI ID with the correct charge is: 57288
- ATP: The ChEBI ID with the correct charge is: 30616
- NADPH: The ChEBI ID with the correct charge is: 57783
References:
- Gabriel JL et al. (1986) Activity of purified NAD-specific isocitrate dehydrogenase at modulator and substrate concentrations approximating conditions in mitochondria. Metabolism. PMID 3724458
- Hiltunen JK et al. (2010) Mitochondrial fatty acid synthesis and respiration. Biochim Biophys Acta. PMID 20226757
- Lawson AM et al. (1976) Urinary organic acids in man. I. Normal patterns. Clin Chem. PMID 949837
- Greksák M et al. (1982) Citrate synthesis in intact rat-liver mitochondria is irreversible. Eur J Biochem. PMID 7060582
- Hiltunen JK et al. (2009) Mitochondrial fatty acid synthesis type II: more than just fatty acids. J Biol Chem. PMID 19028688
- Kakeru Yokoi et al. (2025) Comprehensive expression data for two honey bee species, Apis mellifera and Apis cerana japonica Scientific Data. DOI 10.1038/s41597-025-05279-z
- Liu TC et al. (1993) Identification of two missense mutations in a dihydrolipoamide dehydrogenase-deficient patient. Proc Natl Acad Sci U S A. PMID 8506365
- Des Rosiers C et al. (1994) Reversibility of the mitochondrial isocitrate dehydrogenase reaction in the perfused rat liver. Evidence from isotopomer analysis of citric acid cycle intermediates. J Biol Chem. PMID 7961626
- Des Rosiers C et al. (1995) Isotopomer analysis of citric acid cycle and gluconeogenesis in rat liver. Reversibility of isocitrate dehydrogenase and involvement of ATP-citrate lyase in gluconeogenesis. J Biol Chem. PMID 7730304
- Sheu KF et al. (1999) The alpha-ketoglutarate dehydrogenase complex. Ann N Y Acad Sci. PMID 10672230
- Comte B et al. (2002) Reverse flux through cardiac NADP(+)-isocitrate dehydrogenase under normoxia and ischemia. Am J Physiol Heart Circ Physiol. PMID 12234803
- Fernandez CA et al. (1995) Modeling of liver citric acid cycle and gluconeogenesis based on 13C mass isotopomer distribution analysis of intermediates. J Biol Chem. PMID 7730305
- Krebs HA et al. (1952) The conversion of citrate into cis-aconitate and isocitrate in the presence of aconitase. Biochem J. PMID 13018271
- Johnson JD et al. (1998) Characterization of the ATP- and GTP-specific succinyl-CoA synthetases in pigeon. The enzymes incorporate the same alpha-subunit. J Biol Chem. PMID 9765290
- Lambeth DO et al. (2004) Expression of two succinyl-CoA synthetases with different nucleotide specificities in mammalian tissues. J Biol Chem. PMID 15234968
- Hoek JB et al. (1988) Physiological roles of nicotinamide nucleotide transhydrogenase. Biochem J. PMID 3052428
- Sazanov LA et al. (1994) Proton-translocating transhydrogenase and NAD- and NADP-linked isocitrate dehydrogenases operate in a substrate cycle which contributes to fine regulation of the tricarboxylic acid cycle activity in mitochondria. FEBS Lett. PMID 8187868